MNXR194452: reaction in the MetaNetX namespace

Reaction: reduced [NADPH--hemoprotein reductase] (MNXM1090405) + 9-cis-retinal (MNXM1364169) + O2 (MNXM735438) = oxidized [NADPH--hemoprotein reductase] (MNXM1090406) + 9-cis-retinoate (MNXM1364383) + H2O (WATER)
Not balanced or not checked.
Compounds:
- reduced [NADPH--hemoprotein reductase] (MNXM1090405; rheaG:11964)
- 9-cis-retinal (MNXM1364169; chebi:78273), C20H28O, charge 0, SMILES CC1=C(/C=C/C(C)=C\C=C\C(C)=C\C=O)C(C)(C)CCC1
- O2 (MNXM735438; chebi:15379), O2, charge 0, SMILES O=O
- oxidized [NADPH--hemoprotein reductase] (MNXM1090406; rheaG:11965)
- 9-cis-retinoate (MNXM1364383; chebi:78630), C20H27O2, charge -1, SMILES CC1=C(/C=C/C(C)=C\C=C\C(C)=C\C(=O)[O-])C(C)(C)CCC1
- H2O (WATER; mnx:WATER), H2O, charge 0, SMILES [H]O[H]

The same reaction in each source database:
- Rhea 65524: 9-cis-retinal + reduced [NADPH--hemoprotein reductase] + O2 = 9-cis-retinoate + oxidized [NADPH--hemoprotein reductase] + H2O + 2 H(+)
